Reactions and enzymes of one metabolic pathway
- phosphoglucosamine mutase (EC 5.4.2.10) [Escherichia coli K-12 glmM; Bacillus subtilis subsp. subtilis str. 168 glmM]; phosphogalactosamine mutase (EC 5.4.2.13); phosphoglucomutase (alpha-D-glucose-1,6-bisphosphate-dependent) (EC 5.4.2.2) [Homo sapiens PGM1, PGM2; Mus musculus Pgm1, Pgm2; Saccharomyces cerevisiae S288C PGM1, PGM2; Escherichia coli K-12 pgm; Arabidopsis thaliana At1g23190, At1g70730, PGMP; Bacillus subtilis subsp. subtilis str. 168 pgcA]; phosphoacetylglucosamine mutase (EC 5.4.2.3) [Homo sapiens PGM3; Mus musculus Pgm3; Saccharomyces cerevisiae S288C PCM1; Arabidopsis thaliana DRT101]; phosphomannomutase (EC 5.4.2.8) [Homo sapiens PMM1, PMM2; Mus musculus Pmm1, Pmm2; Saccharomyces cerevisiae S288C SEC53; Escherichia coli K-12 manB; Arabidopsis thaliana PMM]: alpha-D-glucosamine 1-phosphate = D-glucosamine 6-phosphate
   note: intermediate (alpha-D-glucosamine 1,6-bisphosphate); natural substrates
   ids: KEGG R02060; MetaCyc 5.4.2.10-RXN; SABIO-RK 2077; BRENDA BR22836,BS141667
- glucosamine-1-phosphate N-acetyltransferase (EC 2.3.1.157) [Escherichia coli K-12 glmU; Bacillus subtilis subsp. subtilis str. 168 glmU]: acetyl-CoA + alpha-D-glucosamine 1-phosphate = CoA + N-acetyl-alpha-D-glucosamine 1-phosphate
   note: natural substrates
   ids: KEGG R05332; MetaCyc 2.3.1.157-RXN; SABIO-RK 4940; BRENDA BR29474,BS189550
- glutamine-fructose-6-phosphate transaminase (isomerizing) (EC 2.6.1.16) [Homo sapiens GFPT1, GFPT2; Mus musculus Gfpt1, Gfpt2; Saccharomyces cerevisiae S288C GFA1, YMR084W; Escherichia coli K-12 glmS; Arabidopsis thaliana GFAT1; Bacillus subtilis subsp. subtilis str. 168 glmS]: L-glutamine + D-fructose 6-phosphate = L-glutamate + D-glucosamine 6-phosphate
   note: natural substrates
   ids: KEGG R00768; MetaCyc L-GLN-FRUCT-6-P-AMINOTRANS-RXN; SABIO-RK 33; BRENDA BR47674
- UDP-N-acetylglucosamine diphosphorylase (EC 2.7.7.23) [Homo sapiens UAP1; Mus musculus Uap1; Saccharomyces cerevisiae S288C QRI1; Escherichia coli K-12 glmU; Arabidopsis thaliana GLCNAC1PUT1, GLCNAC1PUT2; Bacillus subtilis subsp. subtilis str. 168 glmU]; UTP-monosaccharide-1-phosphate uridylyltransferase (EC 2.7.7.64) [Arabidopsis thaliana USP]; UDP-N-acetylgalactosamine diphosphorylase (EC 2.7.7.83) [Homo sapiens UAP1; Mus musculus Uap1; Arabidopsis thaliana GLCNAC1PUT1, GLCNAC1PUT2]; glucosamine-1-phosphate N-acetyltransferase (EC 2.3.1.157) [Escherichia coli K-12 glmU; Bacillus subtilis subsp. subtilis str. 168 glmU]: UTP + N-acetyl-alpha-D-glucosamine 1-phosphate = diphosphate + UDP-N-acetyl-alpha-D-glucosamine
   note: natural substrates
   ids: KEGG R00416; MetaCyc NAG1P-URIDYLTRANS-RXN; SABIO-RK 870,871; BRENDA BR47870
Gene names in square brackets are Swiss-Prot proteins with that EC number.

Pathway: UDP-GlcNAc biosynthesis (BRENDA pathway; reactions matched in BKMS-react)